A drug

[Properties]
* Formula: HPO4. 2Na. xH2O

[Efficacy]
* Laxative

The drug described above: Sodium phosphate, dibasic (USP)
KEGG drug D05869

[Classification]
* Anatomical Therapeutic Chemical (ATC) classification > A ALIMENTARY TRACT AND METABOLISM > A06 DRUGS FOR CONSTIPATION > A06A DRUGS FOR CONSTIPATION > A06AD Osmotically acting laxatives > A06AD17 Sodium phosphate
* Anatomical Therapeutic Chemical (ATC) classification > A ALIMENTARY TRACT AND METABOLISM > A06 DRUGS FOR CONSTIPATION > A06A DRUGS FOR CONSTIPATION > A06AG Enemas > A06AG01 Sodium phosphate
* Anatomical Therapeutic Chemical (ATC) classification > B BLOOD AND BLOOD FORMING ORGANS > B05 BLOOD SUBSTITUTES AND PERFUSION SOLUTIONS > B05X I.V. SOLUTION ADDITIVES > B05XA Electrolyte solutions > B05XA09 Sodium phosphate
* Anatomical Therapeutic Chemical (ATC) classification > V VARIOUS > V03 ALL OTHER THERAPEUTIC PRODUCTS > V03A ALL OTHER THERAPEUTIC PRODUCTS > V03AG Drugs for treatment of hypercalcemia > V03AG05 Sodium phosphate
* Risk category of Japanese OTC drugs > Third-class OTC drugs > Inorganic and organic chemicals > Sodium phosphate, dibasic

[Comment]
* Component of Visicol (TN)
* ATC code: A06AD17 A06AG01 B05XA09 V03AG05
* Chemical structure group: DG00077

[Cross-references]
* CAS: 10140-65-5
* PubChem: 47207530
* LigandBox: D05869
